Protoporphyrin-IX biosynthesis in Archaeoglobus fulgidus (strain ATCC 49558 / DSM 4304 / JCM 9628 / NBRC 100126 / VC-16)

Class: Porphyrin-containing compound metabolism

Sub-pathway: 5-aminolevulinate from L-glutamyl-tRNA(Glu)
Step 1 of 2: Glutamyl-tRNA reductase, gene hemA (AF_1975), UniProt O28304, EC 1.2.1.70
  (S)-4-amino-5-oxopentanoate + tRNA(Glu) + NADP(+) = L-glutamyl-tRNA(Glu) + NADPH + H(+) [RHEA:12344]
  Function: Catalyzes the NADPH-dependent reduction of glutamyl-tRNA(Glu) to glutamate 1-semialdehyde (GSA).
  Evidence for the pathway: by sequence model
Step 2 of 2: Glutamate-1-semialdehyde 2,1-aminomutase, gene hemL (AF_1241), UniProt O29027, EC 5.4.3.8
  (S)-4-amino-5-oxopentanoate = 5-aminolevulinate [RHEA:14265]
  Cofactors: pyridoxal 5'-phosphate
  Location: Cytoplasm

Sub-pathway: coproporphyrinogen-III from 5-aminolevulinate
Step 1 of 4: Delta-aminolevulinic acid dehydratase, gene hemB (AF_1974), UniProt O28305, EC 4.2.1.24
  2 5-aminolevulinate = porphobilinogen + 2 H2O + H(+) [RHEA:24064]
  Cofactors: Zn(2+)
Step 2 of 4: Probable porphobilinogen deaminase, gene hemC (AF_1242), UniProt O29026, EC 2.5.1.61
  4 porphobilinogen + H2O = hydroxymethylbilane + 4 NH4(+) [RHEA:13185]
  Cofactors: dipyrromethane
  Function: Tetrapolymerization of the monopyrrole PBG into the hydroxymethylbilane pre-uroporphyrinogen in several discrete steps.
Step 3 of 4: Putative uroporphyrinogen-III synthase, gene AF_0116, UniProt O30120, EC 4.2.1.75
  hydroxymethylbilane = uroporphyrinogen III + H2O [RHEA:18965]
